RHEA:17001: proclavaminate amidinohydrolase

Enzyme classification: EC 3.5.3.22, proclavaminate amidinohydrolase
Equation: amidinoproclavaminate + H2O = proclavaminate + urea
Left side:
- amidinoproclavaminate [amidinoproclavaminic acid zwitterion]: CHEBI:58647; formula C9H16N4O4, charge 0; SMILES NC(=[NH2+])NCC[C@@H](O)[C@@H](C(=O)[O-])N1CCC1=O
- H2O [water]: CHEBI:15377; formula H2O, charge 0; SMILES O
Right side:
- proclavaminate [proclavaminic acid zwitterion]: CHEBI:57302; formula C8H14N2O4, charge 0; SMILES [NH3+]CC[C@@H](O)[C@@H](C(=O)[O-])N1CCC1=O
- urea: CHEBI:16199; formula CH4N2O, charge 0; SMILES NC(N)=O
Reaction SMILES (left to right): NC(=[NH2+])NCC[C@@H](O)[C@@H](C(=O)[O-])N1CCC1=O.[H]O[H]>>[NH3+]CC[C@@H](O)[C@@H](C(=O)[O-])N1CCC1=O.NC(N)=O
Status: approved, chemically balanced.
Gene Ontology function: GO:0033972 proclavaminate amidinohydrolase activity
Cross-references: MetaCyc 3.5.3.22-RXN; KEGG R05357

Enzymes curated in Swiss-Prot (1 proteins, 1 organisms):
- Streptomyces clavuligerus: pah, Proclavaminate amidinohydrolase (P0DJQ3; experimental; PMID:12020346)

Literature: PMID:12020346, PMID:12413541, PMID:7601835, PMID:11472170
